Pathway figure: Workflow from natural product discovery to enzyme utility in accessing complex molecules
Paper: Linking Genes to Molecules in Eukaryotic Sources: An Endeavor to Expand Our Biosynthetic Repertoire. Jack G. Ganley, et al. Molecules. 2020 Feb;25(3):625. PMC7036892, F1

Caption: Workflow from natural product discovery to enzyme utility in accessing complex molecules. The example shown illustrates the chronological order of research on platensimycin (PTM), from molecule discovery [] to biosynthetic gene cluster (BGC) identification [] to enzyme characterization []. This directly enabled the use of an enzyme from this pathway (PtmO6) in the synthesis of the complex natural products mitrekaurenone, pharboside aglycone, and fujenoic acid []. Pink dots represent carbons that are functionalized by PtmO6.
